Target: SOX7
Organism: Homo sapiens
Identifier: Q9BT81
Protein name: Transcription factor SOX-7

Regulation collected from pathway and interaction resources:
CHD8 (ATP-dependent chromatin remodeler CHD8) represses transcription of SOX7 [SIGNOR; PMID 32839322]
FOS (Protein c-Fos) induces transcription of SOX7 [TRRUST, DoRothEA confidence D; PMID 22171135]
JUN (Transcription factor Jun) induces transcription of SOX7 [TRRUST, DoRothEA confidence D; PMID 22171135]
hsa-miR-184 targets the mRNA of SOX7 [miRTarBase; PMID 24558429]
hsa-miR-21* targets the mRNA of SOX7 [miRTarBase; PMID 32782620]
hsa-miR-9 targets the mRNA of SOX7 [miRTarBase; PMID 28266181]
Binding partners, no direction known: SMAD5 [HPRD, SPIKE; PMID 15231748]; SMAD7 [HPRD, SPIKE; PMID 15231748]

Intercellular roles and location: intracellular